Regulated operon: ypiP
Species: Bacillus subtilis 168
Database: DBTBS 4.1

Genes
Genes Synonyms Direction Genome position Function COG ID
ypiP
- 2299406..2300179 COG2521R

Operon evidence: Genome analysis
Reference: Genbank L77246

Promoters

No Data

Terminator

Terminator sequence Absolute position Position from stop codon Free energy [kcal/mol] Downstream of
AACAAGCCCGTGATTCATATCACGGGCTTTCTGTTAATCGGT
     >>>>>>>>>    <<<<<<<<<
2299392..2299413
-7..14
-17.0
ypiP
